Reaction: H2O + N-alpha-Benzoyl-DL-Arg-p-nitroanilide <-> 4-Nitroaniline + N-alpha-Benzoyl-DL-arginine (SABIO-RK)

Bos taurus: trypsin (EC 3.4.21.4). Source: Temperature and pH sensitivity of trypsins from Atlantic salmon (Salmo salar) in comparison with bovine and porcine trypsin (PMID 8896331).
  - H2O + N-alpha-Benzoyl-DL-Arg-p-nitroanilide => N-alpha-Benzoyl-DL-arginine + 4-Nitroaniline; rate law Michaelis-Menten; pH 8.1, 4 °C; kcat/Km(N-alpha-Benzoyl-DL-Arg-p-nitroanilide) 700 M^-1 s^-1, kcat 0.21 s^-1, concentration(N-alpha-Benzoyl-DL-Arg-p-nitroanilide) 1e-05 to 0.002 M, Km(N-alpha-Benzoyl-DL-Arg-p-nitroanilide) 0.0003 M
  - H2O + N-alpha-Benzoyl-DL-Arg-p-nitroanilide => 4-Nitroaniline + N-alpha-Benzoyl-DL-arginine; rate law Michaelis-Menten; pH 8.1, 20 °C; Km(N-alpha-Benzoyl-DL-Arg-p-nitroanilide) 0.0005 M, concentration(N-alpha-Benzoyl-DL-Arg-p-nitroanilide) 1e-05 to 0.002 M, kcat/Km(N-alpha-Benzoyl-DL-Arg-p-nitroanilide) 1420 M^-1 s^-1, kcat 0.71 s^-1
  - N-alpha-Benzoyl-DL-Arg-p-nitroanilide + H2O => 4-Nitroaniline + N-alpha-Benzoyl-DL-arginine; rate law Michaelis-Menten; pH 8.1, 37 °C; Km(N-alpha-Benzoyl-DL-Arg-p-nitroanilide) 0.00073 M, kcat 1.35 s^-1, kcat/Km(N-alpha-Benzoyl-DL-Arg-p-nitroanilide) 1840 M^-1 s^-1, concentration(N-alpha-Benzoyl-DL-Arg-p-nitroanilide) 1e-05 to 0.002 M
Crotalus durissus cascavella: Serine endopeptidases (EC 3.4.21), P0DKY5. Source: Characterization of a new platelet aggregating factor from crotoxin Crotalus durissus cascavella venom (PMID 16729248).
  - H2O + N-alpha-Benzoyl-DL-Arg-p-nitroanilide => N-alpha-Benzoyl-DL-arginine + 4-Nitroaniline; tissue venom; rate law Michaelis-Menten; pH 7.5, 37 °C; concentration(unknown compound) 1 mg/ml, concentration(N-alpha-Benzoyl-DL-Arg-p-nitroanilide) 6.2e-05 to 0.004 M, Km(N-alpha-Benzoyl-DL-Arg-p-nitroanilide) 0.00058 M, Vmax 9.4e-08 M s^-1
Gallus gallus: trypsin (EC 3.4.21.4), Q90628. Source: Purification and partial characterization of the pancreatic proteolytic enzymes trypsin, chymotrypsin, and elastase from the chicken (PMID 10480246).
  - H2O + N-alpha-Benzoyl-DL-Arg-p-nitroanilide => 4-Nitroaniline + N-alpha-Benzoyl-DL-arginine; tissue pancreas; rate law Michaelis-Menten; pH 8, 25 °C; kcat 0.355 s^-1, Km(N-alpha-Benzoyl-DL-Arg-p-nitroanilide) 0.000619 M, kcat/Km(N-alpha-Benzoyl-DL-Arg-p-nitroanilide) 0.573 M^-1 s^-1
  - N-alpha-Benzoyl-DL-Arg-p-nitroanilide + H2O => N-alpha-Benzoyl-DL-arginine + 4-Nitroaniline; tissue pancreas; rate law Michaelis-Menten; pH 8, 25 °C; Km(N-alpha-Benzoyl-DL-Arg-p-nitroanilide) 0.000197 M, kcat 0.473 s^-1, kcat/Km(N-alpha-Benzoyl-DL-Arg-p-nitroanilide) 2.401 M^-1 s^-1
  - H2O + N-alpha-Benzoyl-DL-Arg-p-nitroanilide => 4-Nitroaniline + N-alpha-Benzoyl-DL-arginine; tissue pancreas; rate law Michaelis-Menten; pH 8, 25 °C; Km(N-alpha-Benzoyl-DL-Arg-p-nitroanilide) 0.000244 M, kcat/Km(N-alpha-Benzoyl-DL-Arg-p-nitroanilide) 2.409 M^-1 s^-1, kcat 0.5 s^-1
Salmo salar: trypsin (EC 3.4.21.4).
  - N-alpha-Benzoyl-DL-Arg-p-nitroanilide + H2O => N-alpha-Benzoyl-DL-arginine + 4-Nitroaniline; rate law Michaelis-Menten; pH 8.1, 37 °C; kcat/Km(N-alpha-Benzoyl-DL-Arg-p-nitroanilide) 3.96e+04 M^-1 s^-1, Km(N-alpha-Benzoyl-DL-Arg-p-nitroanilide) 6.8e-05 M, kcat 2.69 s^-1, concentration(N-alpha-Benzoyl-DL-Arg-p-nitroanilide) 1e-05 to 0.002 M
  - N-alpha-Benzoyl-DL-Arg-p-nitroanilide + H2O => 4-Nitroaniline + N-alpha-Benzoyl-DL-arginine; rate law Michaelis-Menten; pH 8.1, 20 °C; Km(N-alpha-Benzoyl-DL-Arg-p-nitroanilide) 5e-05 M, kcat/Km(N-alpha-Benzoyl-DL-Arg-p-nitroanilide) 3.54e+04 M^-1 s^-1, kcat 1.77 s^-1, concentration(N-alpha-Benzoyl-DL-Arg-p-nitroanilide) 1e-05 to 0.002 M
Salmo salar: trypsin (EC 3.4.21.4), P35031. Source: Temperature and pH sensitivity of trypsins from Atlantic salmon (Salmo salar) in comparison with bovine and porcine trypsin (PMID 8896331).
  - H2O + N-alpha-Benzoyl-DL-Arg-p-nitroanilide => 4-Nitroaniline + N-alpha-Benzoyl-DL-arginine; tissue pyloric cecum; rate law Michaelis-Menten; pH 8.1, 4 °C; Km(N-alpha-Benzoyl-DL-Arg-p-nitroanilide) 3.7e-05 M, kcat 0.9 s^-1, kcat/Km(N-alpha-Benzoyl-DL-Arg-p-nitroanilide) 2.43e+04 M^-1 s^-1, concentration(N-alpha-Benzoyl-DL-Arg-p-nitroanilide) 1e-05 to 0.002 M
Salmo salar: trypsin (EC 3.4.21.4), P35033. Source: Temperature and pH sensitivity of trypsins from Atlantic salmon (Salmo salar) in comparison with bovine and porcine trypsin (PMID 8896331).
  - N-alpha-Benzoyl-DL-Arg-p-nitroanilide + H2O => N-alpha-Benzoyl-DL-arginine + 4-Nitroaniline; tissue pyloric cecum; rate law Michaelis-Menten; pH 8.1, 4 °C; kcat/Km(N-alpha-Benzoyl-DL-Arg-p-nitroanilide) 1070 M^-1 s^-1, kcat 0.3 s^-1, concentration(N-alpha-Benzoyl-DL-Arg-p-nitroanilide) 1e-05 to 0.002 M, Km(N-alpha-Benzoyl-DL-Arg-p-nitroanilide) 0.00028 M
  - N-alpha-Benzoyl-DL-Arg-p-nitroanilide + H2O => 4-Nitroaniline + N-alpha-Benzoyl-DL-arginine; tissue pyloric cecum; rate law Michaelis-Menten; pH 8.1, 20 °C; concentration(N-alpha-Benzoyl-DL-Arg-p-nitroanilide) 1e-05 to 0.002 M, kcat 0.8 s^-1, Km(N-alpha-Benzoyl-DL-Arg-p-nitroanilide) 0.0003 M, kcat/Km(N-alpha-Benzoyl-DL-Arg-p-nitroanilide) 2670 M^-1 s^-1
  - H2O + N-alpha-Benzoyl-DL-Arg-p-nitroanilide => N-alpha-Benzoyl-DL-arginine + 4-Nitroaniline; tissue pyloric cecum; rate law Michaelis-Menten; pH 8.1, 37 °C; concentration(N-alpha-Benzoyl-DL-Arg-p-nitroanilide) 1e-05 to 0.002 M, kcat/Km(N-alpha-Benzoyl-DL-Arg-p-nitroanilide) 3480 M^-1 s^-1, Km(N-alpha-Benzoyl-DL-Arg-p-nitroanilide) 0.00033 M, kcat 1.15 s^-1
Sus scrofa: trypsin (EC 3.4.21.4).
  - N-alpha-Benzoyl-DL-Arg-p-nitroanilide + H2O => 4-Nitroaniline + N-alpha-Benzoyl-DL-arginine; rate law Michaelis-Menten; pH 8.1, 37 °C; kcat 2.72 s^-1, Km(N-alpha-Benzoyl-DL-Arg-p-nitroanilide) 0.00091 M, kcat/Km(N-alpha-Benzoyl-DL-Arg-p-nitroanilide) 2990 M^-1 s^-1, concentration(N-alpha-Benzoyl-DL-Arg-p-nitroanilide) 1e-05 to 0.002 M
  - H2O + N-alpha-Benzoyl-DL-Arg-p-nitroanilide => 4-Nitroaniline + N-alpha-Benzoyl-DL-arginine; rate law Michaelis-Menten; pH 8.1, 20 °C; concentration(N-alpha-Benzoyl-DL-Arg-p-nitroanilide) 1e-05 to 0.002 M, Km(N-alpha-Benzoyl-DL-Arg-p-nitroanilide) 0.00082 M, kcat 1.55 s^-1, kcat/Km(N-alpha-Benzoyl-DL-Arg-p-nitroanilide) 1890 M^-1 s^-1
Sus scrofa: trypsin (EC 3.4.21.4). Source: Temperature and pH sensitivity of trypsins from Atlantic salmon (Salmo salar) in comparison with bovine and porcine trypsin (PMID 8896331).
  - N-alpha-Benzoyl-DL-Arg-p-nitroanilide + H2O => 4-Nitroaniline + N-alpha-Benzoyl-DL-arginine; rate law Michaelis-Menten; pH 8.1, 4 °C; kcat/Km(N-alpha-Benzoyl-DL-Arg-p-nitroanilide) 1080 M^-1 s^-1, concentration(N-alpha-Benzoyl-DL-Arg-p-nitroanilide) 1e-05 to 0.002 M, Km(N-alpha-Benzoyl-DL-Arg-p-nitroanilide) 0.00096 M, kcat 1.04 s^-1
Vipera lebetina: Serine endopeptidases (EC 3.4.21), E0Y419. Source: Beta-fibrinogenase from the venom of Vipera lebetina (PMID 2028469).
  - H2O + N-alpha-Benzoyl-DL-Arg-p-nitroanilide => N-alpha-Benzoyl-DL-arginine + 4-Nitroaniline; tissue venom; pH 8.3, 25 °C; Km(N-alpha-Benzoyl-DL-Arg-p-nitroanilide) 0.00018 ± 3e-05 M, kcat 0.94 ± 0.06 s^-1, concentration(N-alpha-Benzoyl-DL-Arg-p-nitroanilide) 1e-05 to 0.001 M, kcat/Km(N-alpha-Benzoyl-DL-Arg-p-nitroanilide) 5200 M, concentration(unknown compound) 4.7e-08 M